Relations of Homo sapiens LYAR in Comparative Toxicogenomics Database, through Pathway Commons
Gene-to-gene relations here were derived automatically, often by joining two papers through a shared chemical. They need not mean that one gene acts on the other.

LYAR has its expression controlled by FGF2 [PMID 37664457]; PIK3CA [PMID 20453058].
LYAR has its state changed by ATOX1 [PMID 15359738, 32278528]; ATP7A [PMID 11350187, 14985339, 15359738, 15467011, 15923132, 21336677 and 5 more]; ATP7B [PMID 15359738, 16549536, 24368744, 24522273, 32278528]; CLDN3 [PMID 15359738, 23053666]; CLDN4 [PMID 15359738, 23053666]; MTHFR [PMID 15359738, 24583748]; OGA; SCO1 [PMID 15359738, 21563821]; SCO2 [PMID 15359738, 21563821, 23345593]; SELENBP1 [PMID 15359738, 23720494]; SLC31A1 [PMID 15359738, 25594011, 32278528]; SLC31A2 [PMID 15359738, 24522273]; SMIM1 [PMID 15359738, 23720494].
LYAR is affected by 17beta-estradiol [PMID 23019147, 31614463, 36828454]; 2,3,7,8-tetrachlorodibenzodioxine [PMID 20106945, 21632981]; 2-methylcholine [PMID 21179406]; 4,4'-sulfonyldiphenol [PMID 31945527]; Copper [PMID 20971185]; FR900359 [PMID 37730182]; acrolein [PMID 32845096]; aflatoxin B1 [PMID 22100608, 27153756]; all-trans-retinoic acid [PMID 23724009, 33167477]; azoxystrobin [PMID 33512557]; benzo[a]pyrene [PMID 22228805, 22316170, 32234424]; benzo[a]pyrene diol epoxide I [PMID 20018196]; bis(2-chloroethyl) sulfide [PMID 25102026]; bisphenol A [PMID 25181051, 29275510, 31601247, 33221593, 34947998, 36232920 and 1 more]; cadmium atom [PMID 35301059]; calcitriol [PMID 21592394]; coumarin [PMID 35688186]; coumestrol [PMID 19167446]; cyclosporin A [PMID 20106945, 27989131]; dioxygen [PMID 26516004]; diuron [PMID 35967413]; enzyme inhibitor [PMID 23301498]; ethanol [PMID 23378141]; ethyl methanesulfonate [PMID 23649840]; formaldehyde [PMID 23649840].
LYAR is affected by hydrogen peroxide [PMID 20044591]; ivermectin [PMID 32959892]; menadione [PMID 20044591]; methyl methanesulfonate [PMID 23649840]; methylmercury chloride [PMID 28001369]; nickel atom [PMID 24768652, 25583101]; ozone [PMID 32845096]; paracetamol [PMID 22230336]; phenobarbital [PMID 19159669]; ribonucleotide; rotenone [PMID 33512557]; silicon dioxide [PMID 25895662]; sunitinib [PMID 31533062]; testosterone [PMID 21592394]; valproic acid [PMID 25979313, 29154799]; zearalenone [PMID 36828454].